Organism: Homo sapiens

Steps (the source gives no order; links and order are inferred where one step's product is used by another):

Step 1: AcK-NFE2L2 binds the CCL2 gene
CCL2 expression is regulated by NFE2L2 and the same has been validated through ChIP assay and ELISA. (Huang et al, 2021)
Reaction: CCL2 gene + MAFK + p-AcK-NFE2L2:CREBBP, EP300 → NFE2L2:CCL2 gene complex
Location: nucleoplasm
Where:
  p-AcK-NFE2L2:CREBBP, EP300 = complex of p-AcK-NFE2L2, CBP/p300
  p-AcK-NFE2L2 = any of p-S,T-18 AcK-NFE2L2, p-S40-18 AcK-NFE2L2
  p-S,T-18 AcK-NFE2L2: with O-phospho-L-serine, O-phospho-L-threonine, N6-acetyl-L-lysine at 438, N6-acetyl-L-lysine at 443, N6-acetyl-L-lysine at 445, N6-acetyl-L-lysine at 462, N6-acetyl-L-lysine at 472, N6-acetyl-L-lysine at 487, N6-acetyl-L-lysine at 506, N6-acetyl-L-lysine at 508, N6-acetyl-L-lysine at 516, N6-acetyl-L-lysine at 518, N6-acetyl-L-lysine at 533, N6-acetyl-L-lysine at 536, N6-acetyl-L-lysine at 538, N6-acetyl-L-lysine at 541, N6-acetyl-L-lysine at 543, N6-acetyl-L-lysine at 548, N6-acetyl-L-lysine at 554, N6-acetyl-L-lysine at 555
  p-S40-18 AcK-NFE2L2: with O-phospho-L-serine at 40, N6-acetyl-L-lysine at 438, N6-acetyl-L-lysine at 443, N6-acetyl-L-lysine at 445, N6-acetyl-L-lysine at 462, N6-acetyl-L-lysine at 472, N6-acetyl-L-lysine at 487, N6-acetyl-L-lysine at 506, N6-acetyl-L-lysine at 508, N6-acetyl-L-lysine at 516, N6-acetyl-L-lysine at 518, N6-acetyl-L-lysine at 533, N6-acetyl-L-lysine at 536, N6-acetyl-L-lysine at 538, N6-acetyl-L-lysine at 541, N6-acetyl-L-lysine at 543, N6-acetyl-L-lysine at 548, N6-acetyl-L-lysine at 554, N6-acetyl-L-lysine at 555
  CBP/p300 = any of CREBBP, EP300
  NFE2L2:CCL2 gene complex = complex of CCL2 gene, MAFK, p-AcK-NFE2L2:CREBBP, EP300
PMID: 35071413
Follows, from another pathway: CREBBP, EP300 acetylates NFE2L2
Leads to: step 2

Step 2: NFE2L2 dependent CCL2 expression
CCL2 expression is regulated by NFE2L2 and it plays role in M2 macrophage recruitment (Huang et al, 2021)
Reaction: CCL2 gene [nucleoplasm] → CCL2 [extracellular region]
Positive regulators: NFE2L2:CCL2 gene complex [nucleoplasm] (active unit: p-AcK-NFE2L2:CREBBP, EP300)
PMID: 35071413

Step 3: NFE2L2 negatively regulates IL8 mRNA degradation
The dominant mechanism of NFE2L2-mediated IL8 induction is through mRNA stabilization (Zhang et al, 2005)
Reaction: IL8 mRNA → (degraded)
Location: nucleoplasm
Inhibited by: p-AcK-NFE2L2:CREBBP, EP300 (active unit: p-S,T-NFE2L2)
PMID: 16220540

Members (6): CCL2, CREBBP, EP300, IL8, MAFK, NFE2L2

Pathway: NFE2L2 regulating inflammation associated genes
Reactome R-HSA-9818026

Parent pathway: Nuclear events mediated by NFE2L2

Subpathway representing inflammatory genes regulated by NFE2L2. NFE2L2 plays a pivotal role in regulating inflammation directly (by regulating inflammation-related genes like CCL2, IL8) and indirectly (through the HO-1-NFKB axis). This role of NFE2L2 plays a role in inflammatory diseases and expands NFE2L2 role beyond the antioxidant system. (Ahmed et al, 2017; Saha et al, 2020)
PMID: 33238435, 27825853